# srd5a1, steroid-5-alpha-reductase, alpha polypeptide 1 (3-oxo-5 alpha-steroid delta 4-dehydrogenase alpha 1) (Danio rerio)

Lipid-related gene in the LIPID MAPS Proteome Database (LMP012210). Gene ID 767715. UniProt Q08C19.

Synonyms: zgc:153768
GO function: 3-oxo-5-alpha-steroid 4-dehydrogenase activity (IEA)
GO process: steroid metabolic process (IEA)
GO component: cytoplasm (IEA); integral component of membrane (IEA)
Domains: 3-oxo-5-alpha-steroid 4-dehydrogenase; 3-oxo-5-alpha-steroid 4-dehydrogenase, C-terminal